Pathway figure: Regulation of polar auxin transport by protein and lipid kinases
Paper: Regulation of polar auxin transport by protein and lipid kinases. Laia Armengot, et al. J Exp Bot. ;67(14):4015-4037. PMC4968656, F6
Candidate Homo sapiens genes, from OCR of the figure and alias matching: CLTA, RIC1, TERF1, TG, TXK, CLTB, POLE, CLTC

Caption: Schematic representation of PIN2 trafficking as regulated by the ‘non-genomic’ auxin pathway and GOLVEN peptides. Note that RLKs are likely involved in both pathways but have yet to be identified. Arrows with chevron-shaped arrowhead represent trafficking pathways and arrows with triangle-shaped arrowhead represent signalling events; blunt-ended lines represent inhibition.
